# TP63
Type: protein
Organism: Homo sapiens
Identifier: Q9H3D4
Protein name: Tumor protein 63

Curated causal relations that act on it:
ABL1 (Tyrosine-protein kinase ABL1) stabilizes TP63 by phosphorylation at Tyr290 (RQSVLVPyEPPQVGT), Tyr149 (SVTAPSPyAQPSSTF), Tyr171 (AIPSNTDyPGPHSFD).
  Evidence (PMID 19783996; Homo sapiens): In cell lines, upon cisplatin treatment, c-Abl phosphorylates TAp63 on specific tyrosine residues. Such modifications affect p63 stability and induce a p63-dependent activation of proapoptotic promoters.

SATB2 (DNA-binding protein SATB2) down-regulates the activity of TP63 by binding.
  Evidence (PMID 21965674; Homo sapiens): SATB2 attenuates p63-mediated gene expression of perp (p53 apoptosis effector related to PMP-22), a critical downstream target gene during development, and specifically decreases p63 perp promoter binding.

ATM (Serine-protein kinase ATM) down-regulates TP63 by phosphorylation at Ser477 (NSMNKLPsVSQLINP), Ser560 (LARLGCSsCLDYFTT), Thr491 (PQQRNALtPTTIPDG).
  Evidence (PMID 18769144; Homo sapiens): Atm kinase is a master switch for the delta np63 alpha phosphorylation/degradation in human head and neck squamous cell carcinoma cells upon dna damage. We previously found that the pro-apoptotic dna damaging agent, cisplatin, mediated the proteasome-dependent degradation of delta np63 alpha associated with its increased phosphorylated status. We found that delta np63 alpha is phosphorylated in the time-dependent fashion at the following positions: s385, t397 and s466, which were surrounded by recognition motifs for atm, cdk2 and p70s6k kinases, respectively

CDK2 (Cyclin-dependent kinase 2) down-regulates TP63 by phosphorylation at Ser560 (LARLGCSsCLDYFTT), Thr491 (PQQRNALtPTTIPDG), Ser477 (NSMNKLPsVSQLINP).
  Evidence (PMID 18769144; Homo sapiens): Atm kinase is a master switch for the delta np63 alpha phosphorylation/degradation in human head and neck squamous cell carcinoma cells upon dna damage. We previously found that the pro-apoptotic dna damaging agent, cisplatin, mediated the proteasome-dependent degradation of delta np63 alpha associated with its increased phosphorylated status. We found that delta np63 alpha is phosphorylated in the time-dependent fashion at the following positions: s385, t397 and s466, which were surrounded by recognition motifs for atm, cdk2 and p70s6k kinases, respectively

MAPK14 (Mitogen-activated protein kinase 14) destabilizes TP63 by phosphorylation at Ser310 (LYNFMCNsSCVGGMN), Ser301 (S-->T).
  Evidence (PMID 30301786; in vitro): P38α phosphorylates and destabilizes p63.

RPS6KB1 (Ribosomal protein S6 kinase beta-1) down-regulates TP63 by phosphorylation at Ser560 (LARLGCSsCLDYFTT), Ser477 (NSMNKLPsVSQLINP), Thr491 (PQQRNALtPTTIPDG).
  Evidence (PMID 18769144; Homo sapiens): Atm kinase is a master switch for the delta np63 alpha phosphorylation/degradation in human head and neck squamous cell carcinoma cells upon dna damage. We previously found that the pro-apoptotic dna damaging agent, cisplatin, mediated the proteasome-dependent degradation of delta np63 alpha associated with its increased phosphorylated status. We found that delta np63 alpha is phosphorylated in the time-dependent fashion at the following positions: s385, t397 and s466, which were surrounded by recognition motifs for atm, cdk2 and p70s6k kinases, respectively

CRBN (Protein cereblon) destabilizes TP63 by polyubiquitination.
  Evidence (PMID 31591562; Homo sapiens, HEK-293 cell): CRBN functions as a substrate receptor of the E3 ubiquitin ligase CRL4, whose substrate specificity is modulated by thalidomide and its analogs.When thalidomide binds to CRBN, substrate specificity of CRL4CRBN is altered and CRBN neomorphically binds to ∆Np63, TAp63 and other neosubstrates and ubiquitinates them for proteasomal degradation.

TGFBR1 (TGF-beta receptor type-1) acts, with unknown effect, on TP63 by phosphorylation at Ser68 (FLEQPICsVQPIDLN), Ser160 (SSTFDALsPSPAIPS).
  Evidence (PMID 23166821; Homo sapiens): We show that phosphorylation of _np63_ at s66/68 in response to ultraviolet (uv) irradiation is mediated by alk5